Role for cohesin in subtelomeric silencing
Organism: Saccharomyces cerevisiae S288C
Type: Gene Ontology causal activity model

Activities:
1. chromatin binding, enabled by CPX-1867 [PMID 30842278]
   part of: subtelomeric heterochromatin formation [PMID 30842278]

2. chromatin binding, enabled by CPX-1867 [PMID 39482358]
   part of: double-strand break repair via homologous recombination [PMID 39482358]

3. cohesin loader activity, enabled by CPX-1868 [PMID 39482358]
   part of: double-strand break repair via homologous recombination [PMID 39482358]

Gene products: CPX-1867, CPX-1868